# OR2J2
Organism: Homo sapiens
Identifier: O76002
Protein name: Olfactory receptor 2J2

Regulation collected from pathway and interaction resources:
- E2F4 (Transcription factor E2F4) regulates transcription of OR2J2 [HTRIdb; PMID 17531812]

Intercellular roles and location: cell surface, plasma membrane, receptor, transmembrane